(E)-4-hydroxynon-2-enoate (cpd38318) in ModelSEED biochemistry

formula C9H15O3, charge -1; SMILES CCCCCC(O)/C=C/C(=O)[O-]; InChIKey RLNIWODKAMVILO-VOTSOKGWSA-M

Synonyms: (E)-4-hydroxy-2-nonenoic acid(1-)

ChEBI 142920

Formed in:
- H2O + O2 + 4-hydroxy-2-nonenal => H2O2 + H+ + (E)-4-hydroxynon-2-enoate (rxn54587)
- H2O + NADP + 4-hydroxy-2-nonenal => NADPH + 2 H+ + (E)-4-hydroxynon-2-enoate (rxn54757)
- H2O + NAD + 4-hydroxy-2-nonenal => NADH + 2 H+ + (E)-4-hydroxynon-2-enoate (rxn56272)